# LexA regulon

Organism: Sphingopyxis alaskensis RB2256
Source: RegPrecise 3
Regulator type: Transcription factor
Regulation mode: repressor
Size: 9 genes in 8 operons
Method: comparative genomics reconstruction; positions are relative to the first gene's start codon

Regulated operons:
Operon yoaA
  Site: GTTCGCCTTTTGTCC at -28 (score 4.6)
  yoaA (Sala_1414): DinG family ATP-dependent helicase YoaA
Operon PF04055
  Site: GTTCTTTATTTGTTC at -39 (score 5.2)
  PF04055 (Sala_1181): Radical SAM domain protein
Operon lexA
  Site: GTTCCACTATCGTTC at -61 (score 5)
  lexA (Sala_0832): SOS-response repressor and protease LexA (EC 3.4.21.88)
Operon recA
  Site: GTTCCCCTCTTGTTC at -91 (score 5.3)
  recA (Sala_1725): Recombinase A
Operon rmuC
  Site: GTTCGTCCTATGTTC at -20 (score 4.6)
  rmuC (Sala_2055): DNA recombination protein RmuC
Operon radA-cvpA
  Site: GTTCCATTTTTGTTC at -32 (score 5.3)
  radA (Sala_1806): DNA repair protein RadA
  cvpA (Sala_1805): Colicin V production protein
Operon uvrD
  Site: GTTCCCTAATCGTTC at -19 (score 5.3)
  uvrD (Sala_3012): ATP-dependent DNA helicase II
Operon uvrA
  Site: GAACAAATCTGGAAC at -26 (score 0.8)
  uvrA (Sala_0926): Excinuclease ABC subunit A

Biological process: SOS response
Effector: DNA damage
Regulator family: LexA
Regulator locus tag: Sala_0832
Regulog: LexA - Sphingomonadales
